Proline biosynthesis in Acetobacter pomorum
Subsystem of Ankrah2021 - Genome scale metabolic model of Drosophila gut microbe Acetobacter pomorum (BioModels MODEL2002040003), a genome-scale metabolic model of Acetobacter pomorum. It holds 3 reactions and 4 genes.

1. Ornithine cyclodeaminase (ORNCD), EC 4.3.1.12
   Ornithine -> Ammonium + L-Proline  (cytoplasm)
   Genes: ApDm4_0216 or ApDm4_2498

2. Glutamate 5-kinase (GLU5K), EC 2.7.2.11
   ATP + L-Glutamate -> ADP + L-Glutamate 5-phosphate  (cytoplasm)
   Genes: ApDm4_1135

3. Pyrroline-5-carboxylate reductase (P5CR), EC 1.5.1.2
   1-Pyrroline-5-carboxylate + 2 H+ + NADPH -> NADP+ + L-Proline  (cytoplasm)
   Genes: ApDm4_1935

Genes: ApDm4_0216, ApDm4_2498, ApDm4_1135, ApDm4_1935